ENTPD2 (Homo sapiens): relations recorded in HumanCyc
These relations were computed from reaction records, so a cited paper may support only one of the underlying steps.

ENTPD2 catalyses a step that follows the step catalysed by NME1 [PMID 31912, 237878, 1968061, 3511062, 4380255, 8981046 and 5 more]; NME2 [PMID 31912, 237878, 1968061, 3511062, 4380255, 8981046 and 5 more]; NME2P1 [PMID 10510450]; NME3 [PMID 31912, 237878, 1968061, 3511062, 4380255, 8981046 and 4 more]; NME4 [PMID 31912, 237878, 1968061, 3511062, 4380255, 8981046 and 4 more]; NME5 [PMID 31912, 237878, 1968061, 3511062, 4380255, 8981046 and 4 more]; NME6 [PMID 31912, 237878, 1968061, 3511062, 4380255, 8981046 and 4 more]; NME7 [PMID 31912, 237878, 1968061, 3511062, 4380255, 8981046 and 4 more].
ENTPD2 controls consumption of nucleoside 5'-triphoshate [PMID 10510450].
ENTPD2 controls production of mononucleotide [PMID 10510450].